MNXR122299: stearoyl-[acyl-carrier-protein] 9-desaturase

Reaction: 2 a reduced ferredoxin [iron-sulfur] cluster (MNXM169) + 2 H(+) (MNXM1) + O-(S-hexadecanoylpantetheine-4'-phosphoryl)-L-serine residue (MNXM728537) + O2 (MNXM735438) = 2 an oxidized ferredoxin [iron-sulfur] cluster (MNXM178) + O-(S-9Z-hexadecenoylpantetheine-4'-phosphoryl)-L-serine residue (MNXM5881) + 2 H2O (WATER)
Mass and charge balanced.
Compounds:
- a reduced ferredoxin [iron-sulfur] cluster (MNXM169; metacycM:Reduced-ferredoxins), Fe2S2*8, charge 1, SMILES [*][*][Fe+2]1([*][*])[S-2][Fe+3]([*][*])([*][*])[S-2]1
- H(+) (MNXM1; mnx:PROTON), H, charge 1, SMILES [H+]
- O-(S-hexadecanoylpantetheine-4'-phosphoryl)-L-serine residue (MNXM728537; chebi:78483), C30H55N3O9PS*2, charge -1, SMILES [*]N[C@@H](COP(=O)([O-])OCC(C)(C)[C@@H](O)C(=O)NCCC(=O)NCCSC(=O)CCCCCCCCCCCCCCC)C([*])=O
- O2 (MNXM735438; chebi:15379), O2, charge 0, SMILES O=O
- an oxidized ferredoxin [iron-sulfur] cluster (MNXM178; metacycM:Oxidized-ferredoxins), Fe2S2*8, charge 2, SMILES [*][*][Fe+3]1([*][*])[S-2][Fe+3]([*][*])([*][*])[S-2]1
- O-(S-9Z-hexadecenoylpantetheine-4'-phosphoryl)-L-serine residue (MNXM5881; chebi:83989), C30H53N3O9PS*2, charge -1, SMILES [*]N[C@@H](COP(=O)([O-])OCC(C)(C)[C@@H](O)C(=O)NCCC(=O)NCCSC(=O)CCCCCCC/C=C\CCCCCC)C([*])=O
- H2O (WATER; mnx:WATER), H2O, charge 0, SMILES [H]O[H]
EC numbers: 1.14.19.2 (stearoyl-[acyl-carrier-protein] 9-desaturase)

The same reaction in each source database:
- MetaCyc RXN-8389: a palmitoyl-[acp] + 2 a reduced ferredoxin [iron-sulfur] cluster + dioxygen + 2 H+ => a palmitoleoyl-[acp] + 2 an oxidized ferredoxin [iron-sulfur] cluster + 2 H2O
